Biosynthesis of Lactacystin in Streptomyces lactacystinicus

Organism: Streptomyces lactacystinicus (NCBI taxon 1470455)
Biosynthetic class: PKS, Type I; NRPS, Type I
Locus: LC830955. Evidence linking the locus to the compound: Heterologous expression [doi:10.1038/s42004-025-01406-4]; Knock-out studies [doi:10.1038/s42004-025-01406-4]
Annotation: completeness unknown, quality questionable.

Compounds
- Lactacystin: C15H24N2O7S, 376.1304 Da; SMILES C[C@@H]1[C@@H]([C@](NC1=O)([C@H](C(C)C)O)C(=O)SC[C@@H](C(=O)O)NC(=O)C)O; bioactivity: Cytotoxicity; structure evidence: Other (Gene Knockout) [doi:10.1038/s42004-025-01406-4]; Other (Heterologous Expression) [doi:10.1038/s42004-025-01406-4]; NMR [doi:10.7164/antibiotics.44.117]; X-ray crystallography [doi:10.7164/antibiotics.44.117]; Mass spectrometry [doi:10.1038/s42004-025-01406-4]; database ids npatlas:NPA020681

References: doi:10.1038/s42004-025-01406-4, doi:10.7164/antibiotics.44.117, doi:10.1126/science.7732382